Ozone (part 24 of 46)
Homo sapiens, Comparative Toxicogenomics Database, MeSH D010126

- [Acrolein co-treated with methacrylaldehyde co-treated with alpha-pinene co-treated with Ozone] results in increased oxidation of MUS81 mRNA (PMID 32699268)
- [Air Pollutants results in increased abundance of [Acrolein co-treated with methacrylaldehyde co-treated with alpha-pinene co-treated with Ozone]] which results in increased oxidation of MUS81 mRNA (PMID 32699268)
- [Volatile Organic Compounds co-treated with Ozone] results in increased oxidation of MUS81 mRNA (PMID 32699268)
- [Acrolein co-treated with methacrylaldehyde co-treated with alpha-pinene co-treated with Ozone] results in increased oxidation of MUTYH mRNA (PMID 32699268)
- [Air Pollutants results in increased abundance of [Acrolein co-treated with methacrylaldehyde co-treated with alpha-pinene co-treated with Ozone]] which results in increased oxidation of MUTYH mRNA (PMID 32699268)
- [Volatile Organic Compounds co-treated with Ozone] results in increased oxidation of MUTYH mRNA (PMID 32699268)
- [Air Pollutants results in increased abundance of Ozone] which affects the expression of MVP mRNA (PMID 35430440)
- [Acrolein co-treated with methacrylaldehyde co-treated with alpha-pinene co-treated with Ozone] results in increased oxidation of MX1 mRNA (PMID 32699268)
- [Air Pollutants results in increased abundance of [Acrolein co-treated with methacrylaldehyde co-treated with alpha-pinene co-treated with Ozone]] which results in increased oxidation of MX1 mRNA (PMID 32699268)
- [Volatile Organic Compounds co-treated with Ozone] results in increased oxidation of MX1 mRNA (PMID 32699268)
- [Acrolein co-treated with methacrylaldehyde co-treated with alpha-pinene co-treated with Ozone] results in decreased expression of MXD1 mRNA (PMID 32699268)
- [Air Pollutants results in increased abundance of [Acrolein co-treated with methacrylaldehyde co-treated with alpha-pinene co-treated with Ozone]] which results in decreased expression of MXD1 mRNA (PMID 32699268)
- [Volatile Organic Compounds co-treated with Ozone] results in decreased expression of MXD1 mRNA (PMID 32699268)
- [Acrolein co-treated with methacrylaldehyde co-treated with alpha-pinene co-treated with Ozone] results in increased expression of MXD3 mRNA (PMID 32699268)
- [Air Pollutants results in increased abundance of [Acrolein co-treated with methacrylaldehyde co-treated with alpha-pinene co-treated with Ozone]] which results in increased expression of MXD3 mRNA (PMID 32699268)
- [Air Pollutants results in increased abundance of Ozone] which affects the expression of MXD3 mRNA (PMID 35430440)
- [Volatile Organic Compounds co-treated with Ozone] results in increased expression of MXD3 mRNA (PMID 32699268)
- [Acrolein co-treated with methacrylaldehyde co-treated with alpha-pinene co-treated with Ozone] results in decreased expression of MXI1 mRNA (PMID 32699268)
- [Air Pollutants results in increased abundance of [Acrolein co-treated with methacrylaldehyde co-treated with alpha-pinene co-treated with Ozone]] which results in decreased expression of MXI1 mRNA (PMID 32699268)
- [Volatile Organic Compounds co-treated with Ozone] results in decreased expression of MXI1 mRNA (PMID 32699268)
- [Acrolein co-treated with methacrylaldehyde co-treated with alpha-pinene co-treated with Ozone] results in increased oxidation of MYBBP1A mRNA (PMID 32699268)
- [Acrolein co-treated with methacrylaldehyde co-treated with Ozone] results in increased oxidation of MYBBP1A mRNA (PMID 32845096)
- [Air Pollutants results in increased abundance of [Acrolein co-treated with methacrylaldehyde co-treated with alpha-pinene co-treated with Ozone]] which results in increased oxidation of MYBBP1A mRNA (PMID 32699268)
- [Volatile Organic Compounds co-treated with Ozone] results in increased oxidation of MYBBP1A mRNA (PMID 32699268)
- [Air Pollutants results in increased abundance of Ozone] which affects the expression of MYBPC3 mRNA (PMID 35430440)
- [Acrolein co-treated with methacrylaldehyde co-treated with alpha-pinene co-treated with Ozone] results in decreased expression of and results in increased oxidation of MYC mRNA (PMID 32699268)
- [Air Pollutants results in increased abundance of [Acrolein co-treated with methacrylaldehyde co-treated with alpha-pinene co-treated with Ozone]] which results in decreased expression of and results in increased oxidation of MYC mRNA (PMID 32699268)
- [Volatile Organic Compounds co-treated with Ozone] results in decreased expression of and results in increased oxidation of MYC mRNA (PMID 32699268)
- [Acrolein co-treated with methacrylaldehyde co-treated with alpha-pinene co-treated with Ozone] results in increased expression of MYCBP mRNA (PMID 32699268)
- [Air Pollutants results in increased abundance of [Acrolein co-treated with methacrylaldehyde co-treated with alpha-pinene co-treated with Ozone]] which results in increased expression of MYCBP mRNA (PMID 32699268)
- [Air Pollutants results in increased abundance of Ozone] which affects the expression of MYCBP mRNA (PMID 35430440)
- [Volatile Organic Compounds co-treated with Ozone] results in increased expression of MYCBP mRNA (PMID 32699268)
- [Acrolein co-treated with methacrylaldehyde co-treated with alpha-pinene co-treated with Ozone] results in increased expression of MYL6 mRNA (PMID 32699268)
- [Air Pollutants results in increased abundance of [Acrolein co-treated with methacrylaldehyde co-treated with alpha-pinene co-treated with Ozone]] which results in increased expression of MYL6 mRNA (PMID 32699268)
- [Volatile Organic Compounds co-treated with Ozone] results in increased expression of MYL6 mRNA (PMID 32699268)
- [Acrolein co-treated with methacrylaldehyde co-treated with alpha-pinene co-treated with Ozone] results in increased oxidation of MYLK mRNA (PMID 32699268)
- [Air Pollutants results in increased abundance of [Acrolein co-treated with methacrylaldehyde co-treated with alpha-pinene co-treated with Ozone]] which results in increased oxidation of MYLK mRNA (PMID 32699268)
- [Volatile Organic Compounds co-treated with Ozone] results in increased oxidation of MYLK mRNA (PMID 32699268)
- [Acrolein co-treated with methacrylaldehyde co-treated with alpha-pinene co-treated with Ozone] results in increased oxidation of MYO10 mRNA (PMID 32699268)
- [Air Pollutants results in increased abundance of [Acrolein co-treated with methacrylaldehyde co-treated with alpha-pinene co-treated with Ozone]] which results in increased oxidation of MYO10 mRNA (PMID 32699268)
- [Volatile Organic Compounds co-treated with Ozone] results in increased oxidation of MYO10 mRNA (PMID 32699268)
- [Air Pollutants results in increased abundance of Ozone] which affects the expression of MYO15B mRNA (PMID 35430440)
- [Acrolein co-treated with methacrylaldehyde co-treated with Ozone] results in increased oxidation of MYO19 mRNA (PMID 32845096)
- [Acrolein co-treated with methacrylaldehyde co-treated with alpha-pinene co-treated with Ozone] results in increased expression of MYO1C mRNA (PMID 32699268)
- [Air Pollutants results in increased abundance of [Acrolein co-treated with methacrylaldehyde co-treated with alpha-pinene co-treated with Ozone]] which results in increased expression of MYO1C mRNA (PMID 32699268)
- [Volatile Organic Compounds co-treated with Ozone] results in increased expression of MYO1C mRNA (PMID 32699268)
- [Acrolein co-treated with methacrylaldehyde co-treated with Ozone] results in increased expression of MYO1D mRNA (PMID 32845096)
- [Air Pollutants results in increased abundance of Ozone] which affects the expression of MYO1F mRNA (PMID 35430440)
- [Air Pollutants results in increased abundance of Ozone] which affects the expression of MYO7A mRNA (PMID 35430440)
- [Acrolein co-treated with methacrylaldehyde co-treated with alpha-pinene co-treated with Ozone] results in decreased expression of MYO9B mRNA (PMID 32699268)
- [Air Pollutants results in increased abundance of [Acrolein co-treated with methacrylaldehyde co-treated with alpha-pinene co-treated with Ozone]] which results in decreased expression of MYO9B mRNA (PMID 32699268)
- [Air Pollutants results in increased abundance of Ozone] which affects the expression of MYO9B mRNA (PMID 35430440)
- [Volatile Organic Compounds co-treated with Ozone] results in decreased expression of MYO9B mRNA (PMID 32699268)
- [Acrolein co-treated with methacrylaldehyde co-treated with alpha-pinene co-treated with Ozone] results in increased oxidation of NAA10 mRNA (PMID 32699268)
- [Air Pollutants results in increased abundance of [Acrolein co-treated with methacrylaldehyde co-treated with alpha-pinene co-treated with Ozone]] which results in increased oxidation of NAA10 mRNA (PMID 32699268)
- [Air Pollutants results in increased abundance of Ozone] which affects the expression of NAA10 mRNA (PMID 35430440)
- [Volatile Organic Compounds co-treated with Ozone] results in increased oxidation of NAA10 mRNA (PMID 32699268)
- [Acrolein co-treated with methacrylaldehyde co-treated with alpha-pinene co-treated with Ozone] results in increased expression of NAA38 mRNA (PMID 32699268)
- [Air Pollutants results in increased abundance of [Acrolein co-treated with methacrylaldehyde co-treated with alpha-pinene co-treated with Ozone]] which results in increased expression of NAA38 mRNA (PMID 32699268)
- [Volatile Organic Compounds co-treated with Ozone] results in increased expression of NAA38 mRNA (PMID 32699268)
- [Acrolein co-treated with methacrylaldehyde co-treated with alpha-pinene co-treated with Ozone] results in increased expression of NAA50 mRNA (PMID 32699268)
- [Acrolein co-treated with methacrylaldehyde co-treated with Ozone] results in increased expression of NAA50 mRNA (PMID 32845096)
- [Air Pollutants results in increased abundance of [Acrolein co-treated with methacrylaldehyde co-treated with alpha-pinene co-treated with Ozone]] which results in increased expression of NAA50 mRNA (PMID 32699268)
- [Volatile Organic Compounds co-treated with Ozone] results in increased expression of NAA50 mRNA (PMID 32699268)
- [Air Pollutants results in increased abundance of Ozone] which affects the expression of NAA60 mRNA (PMID 35430440)
- [Acrolein co-treated with methacrylaldehyde co-treated with alpha-pinene co-treated with Ozone] results in decreased expression of NABP1 mRNA (PMID 32699268)
- [Air Pollutants results in increased abundance of [Acrolein co-treated with methacrylaldehyde co-treated with alpha-pinene co-treated with Ozone]] which results in decreased expression of NABP1 mRNA (PMID 32699268)
- [Air Pollutants results in increased abundance of Ozone] which affects the expression of NABP1 mRNA (PMID 35430440)
- [Volatile Organic Compounds co-treated with Ozone] results in decreased expression of NABP1 mRNA (PMID 32699268)
- [Acrolein co-treated with methacrylaldehyde co-treated with alpha-pinene co-treated with Ozone] results in increased expression of NACA mRNA (PMID 32699268)
- [Air Pollutants results in increased abundance of [Acrolein co-treated with methacrylaldehyde co-treated with alpha-pinene co-treated with Ozone]] which results in increased expression of NACA mRNA (PMID 32699268)
- [Volatile Organic Compounds co-treated with Ozone] results in increased expression of NACA mRNA (PMID 32699268)
- [Air Pollutants results in increased abundance of Ozone] which affects the expression of NACC1 mRNA (PMID 35430440)
- [Acrolein co-treated with methacrylaldehyde co-treated with alpha-pinene co-treated with Ozone] results in decreased expression of NACC2 mRNA (PMID 32699268)
- [Air Pollutants results in increased abundance of [Acrolein co-treated with methacrylaldehyde co-treated with alpha-pinene co-treated with Ozone]] which results in decreased expression of NACC2 mRNA (PMID 32699268)
- [Air Pollutants results in increased abundance of Ozone] which affects the expression of NACC2 mRNA (PMID 35430440)
- [Volatile Organic Compounds co-treated with Ozone] results in decreased expression of NACC2 mRNA (PMID 32699268)
- [Air Pollutants results in increased abundance of Ozone] which affects the expression of NADK mRNA (PMID 35430440)
- [Acrolein co-treated with methacrylaldehyde co-treated with alpha-pinene co-treated with Ozone] results in decreased expression of NADK2 mRNA (PMID 32699268)
- [Air Pollutants results in increased abundance of [Acrolein co-treated with methacrylaldehyde co-treated with alpha-pinene co-treated with Ozone]] which results in decreased expression of NADK2 mRNA (PMID 32699268)
- [Volatile Organic Compounds co-treated with Ozone] results in decreased expression of NADK2 mRNA (PMID 32699268)
- [Air Pollutants results in increased abundance of Ozone] which affects the expression of NAE1 mRNA (PMID 35430440)
- [Acrolein co-treated with methacrylaldehyde co-treated with alpha-pinene co-treated with Ozone] results in increased expression of NARS1 mRNA (PMID 32699268)
- [Air Pollutants results in increased abundance of [Acrolein co-treated with methacrylaldehyde co-treated with alpha-pinene co-treated with Ozone]] which results in increased expression of NARS1 mRNA (PMID 32699268)
- [Volatile Organic Compounds co-treated with Ozone] results in increased expression of NARS1 mRNA (PMID 32699268)
- [Acrolein co-treated with methacrylaldehyde co-treated with alpha-pinene co-treated with Ozone] results in increased oxidation of NASP mRNA (PMID 32699268)
- [Air Pollutants results in increased abundance of [Acrolein co-treated with methacrylaldehyde co-treated with alpha-pinene co-treated with Ozone]] which results in increased oxidation of NASP mRNA (PMID 32699268)
- [Volatile Organic Compounds co-treated with Ozone] results in increased oxidation of NASP mRNA (PMID 32699268)
- [Acrolein co-treated with methacrylaldehyde co-treated with alpha-pinene co-treated with Ozone] results in increased expression of NAT1 mRNA (PMID 32699268)
- [Air Pollutants results in increased abundance of [Acrolein co-treated with methacrylaldehyde co-treated with alpha-pinene co-treated with Ozone]] which results in increased expression of NAT1 mRNA (PMID 32699268)
- [Air Pollutants results in increased abundance of Ozone] which affects the expression of NAT1 mRNA (PMID 35430440)
- [Volatile Organic Compounds co-treated with Ozone] results in increased expression of NAT1 mRNA (PMID 32699268)
- [Air Pollutants results in increased abundance of Ozone] which affects the expression of NAT10 mRNA (PMID 35430440)
- [Acrolein co-treated with methacrylaldehyde co-treated with Ozone] results in increased oxidation of NAV2 mRNA (PMID 32845096)
- [Air Pollutants results in increased abundance of Ozone] which affects the expression of NBEAL2 mRNA (PMID 35430440)
- [Acrolein co-treated with methacrylaldehyde co-treated with alpha-pinene co-treated with Ozone] results in increased oxidation of NBN mRNA (PMID 32699268)
- [Air Pollutants results in increased abundance of [Acrolein co-treated with methacrylaldehyde co-treated with alpha-pinene co-treated with Ozone]] which results in increased oxidation of NBN mRNA (PMID 32699268)
- [Air Pollutants results in increased abundance of Ozone] which affects the expression of NBN mRNA (PMID 35430440)
- [Volatile Organic Compounds co-treated with Ozone] results in increased oxidation of NBN mRNA (PMID 32699268)
- [Air Pollutants results in increased abundance of Ozone] which affects the expression of NBPF10 mRNA (PMID 35430440)
- [Air Pollutants results in increased abundance of Ozone] which affects the expression of NBPF11 mRNA (PMID 35430440)
- [Air Pollutants results in increased abundance of Ozone] which affects the expression of NBPF14 mRNA (PMID 35430440)
- [Acrolein co-treated with methacrylaldehyde co-treated with alpha-pinene co-treated with Ozone] results in increased expression of and results in increased oxidation of NBPF26 mRNA (PMID 32699268)
- [Air Pollutants results in increased abundance of [Acrolein co-treated with methacrylaldehyde co-treated with alpha-pinene co-treated with Ozone]] which results in increased expression of and results in increased oxidation of NBPF26 mRNA (PMID 32699268)
- [Volatile Organic Compounds co-treated with Ozone] results in increased expression of and results in increased oxidation of NBPF26 mRNA (PMID 32699268)
- [Air Pollutants results in increased abundance of Ozone] which affects the expression of NBPF3 mRNA (PMID 35430440)
- [Acrolein co-treated with methacrylaldehyde co-treated with Ozone] results in increased oxidation of NBPF9 mRNA (PMID 32845096)
- [Air Pollutants results in increased abundance of Ozone] which affects the expression of NBPF9 mRNA (PMID 35430440)
- [Acrolein co-treated with methacrylaldehyde co-treated with alpha-pinene co-treated with Ozone] results in increased oxidation of NCAPD2 mRNA (PMID 32699268)
- [Air Pollutants results in increased abundance of [Acrolein co-treated with methacrylaldehyde co-treated with alpha-pinene co-treated with Ozone]] which results in increased oxidation of NCAPD2 mRNA (PMID 32699268)
- [Volatile Organic Compounds co-treated with Ozone] results in increased oxidation of NCAPD2 mRNA (PMID 32699268)
- [Air Pollutants results in increased abundance of Ozone] which affects the expression of NCAPH2 mRNA (PMID 35430440)
- [Air Pollutants results in increased abundance of Ozone] which results in increased expression of NCF2 mRNA (PMID 22196529)
- [Air Pollutants results in increased abundance of Ozone] which affects the expression of NCF4 mRNA (PMID 35430440)
- [Air Pollutants results in increased abundance of Ozone] which affects the expression of NCKAP1L mRNA (PMID 35430440)
- [Air Pollutants results in increased abundance of Ozone] which affects the expression of NCKAP5L mRNA (PMID 35430440)
- [Acrolein co-treated with methacrylaldehyde co-treated with alpha-pinene co-treated with Ozone] results in decreased expression of NCL mRNA (PMID 32699268)
- [Air Pollutants results in increased abundance of [Acrolein co-treated with methacrylaldehyde co-treated with alpha-pinene co-treated with Ozone]] which results in decreased expression of NCL mRNA (PMID 32699268)
- [Volatile Organic Compounds co-treated with Ozone] results in decreased expression of NCL mRNA (PMID 32699268)
- [Air Pollutants results in increased abundance of Ozone] which affects the expression of NCLN mRNA (PMID 35430440)
- [Acrolein co-treated with methacrylaldehyde co-treated with alpha-pinene co-treated with Ozone] results in decreased expression of NCOA2 mRNA (PMID 32699268)
- [Air Pollutants results in increased abundance of [Acrolein co-treated with methacrylaldehyde co-treated with alpha-pinene co-treated with Ozone]] which results in decreased expression of NCOA2 mRNA (PMID 32699268)
- [Volatile Organic Compounds co-treated with Ozone] results in decreased expression of NCOA2 mRNA (PMID 32699268)
- [Acrolein co-treated with methacrylaldehyde co-treated with alpha-pinene co-treated with Ozone] results in decreased expression of NCOR1 mRNA (PMID 32699268)
- [Air Pollutants results in increased abundance of [Acrolein co-treated with methacrylaldehyde co-treated with alpha-pinene co-treated with Ozone]] which results in decreased expression of NCOR1 mRNA (PMID 32699268)
- [Volatile Organic Compounds co-treated with Ozone] results in decreased expression of NCOR1 mRNA (PMID 32699268)
- [Acrolein co-treated with methacrylaldehyde co-treated with alpha-pinene co-treated with Ozone] results in decreased expression of and results in increased oxidation of NCOR2 mRNA (PMID 32699268)
- [Air Pollutants results in increased abundance of [Acrolein co-treated with methacrylaldehyde co-treated with alpha-pinene co-treated with Ozone]] which results in decreased expression of and results in increased oxidation of NCOR2 mRNA (PMID 32699268)
- [Volatile Organic Compounds co-treated with Ozone] results in decreased expression of and results in increased oxidation of NCOR2 mRNA (PMID 32699268)
- [Air Pollutants results in increased abundance of Ozone] which affects the methylation of NCR1 gene (PMID 35835166)
- [Acrolein co-treated with methacrylaldehyde co-treated with alpha-pinene co-treated with Ozone] results in increased expression of NDE1 mRNA (PMID 32699268)
- [Air Pollutants results in increased abundance of [Acrolein co-treated with methacrylaldehyde co-treated with alpha-pinene co-treated with Ozone]] which results in increased expression of NDE1 mRNA (PMID 32699268)
- [Volatile Organic Compounds co-treated with Ozone] results in increased expression of NDE1 mRNA (PMID 32699268)
- [Air Pollutants results in increased abundance of Ozone] which affects the expression of NDEL1 mRNA (PMID 35430440)
- [Air Pollutants results in increased abundance of Ozone] which affects the expression of NDOR1 mRNA (PMID 35430440)
- [Acrolein co-treated with methacrylaldehyde co-treated with alpha-pinene co-treated with Ozone] results in increased oxidation of NDRG1 mRNA (PMID 32699268)
- [Air Pollutants results in increased abundance of [Acrolein co-treated with methacrylaldehyde co-treated with alpha-pinene co-treated with Ozone]] which results in increased oxidation of NDRG1 mRNA (PMID 32699268)
- [Volatile Organic Compounds co-treated with Ozone] results in increased oxidation of NDRG1 mRNA (PMID 32699268)
- [Air Pollutants results in increased abundance of Ozone] which affects the expression of NDST2 mRNA (PMID 35430440)
- [Air Pollutants results in increased abundance of Ozone] which affects the expression of NDUFA12 mRNA (PMID 35430440)
- [Air Pollutants results in increased abundance of Ozone] which affects the expression of NDUFA13 mRNA (PMID 35430440)
- [Air Pollutants results in increased abundance of Ozone] which affects the expression of NDUFA7 mRNA (PMID 35430440)
- [Acrolein co-treated with methacrylaldehyde co-treated with alpha-pinene co-treated with Ozone] results in increased expression of NDUFAF8 mRNA (PMID 32699268)
- [Air Pollutants results in increased abundance of [Acrolein co-treated with methacrylaldehyde co-treated with alpha-pinene co-treated with Ozone]] which results in increased expression of NDUFAF8 mRNA (PMID 32699268)
- [Volatile Organic Compounds co-treated with Ozone] results in increased expression of NDUFAF8 mRNA (PMID 32699268)
- [Air Pollutants results in increased abundance of Ozone] which affects the expression of NDUFB1 mRNA (PMID 35430440)
- [Air Pollutants results in increased abundance of Ozone] which affects the expression of NDUFB11 mRNA (PMID 35430440)
- [Air Pollutants results in increased abundance of Ozone] which affects the expression of NDUFB3 mRNA (PMID 35430440)
- [Air Pollutants results in increased abundance of Ozone] which affects the expression of NDUFB4 mRNA (PMID 35430440)
- [Acrolein co-treated with methacrylaldehyde co-treated with alpha-pinene co-treated with Ozone] results in increased expression of NDUFC1 mRNA (PMID 32699268)
- [Air Pollutants results in increased abundance of [Acrolein co-treated with methacrylaldehyde co-treated with alpha-pinene co-treated with Ozone]] which results in increased expression of NDUFC1 mRNA (PMID 32699268)
- [Air Pollutants results in increased abundance of Ozone] which affects the expression of NDUFC1 mRNA (PMID 35430440)
- [Volatile Organic Compounds co-treated with Ozone] results in increased expression of NDUFC1 mRNA (PMID 32699268)
- [Acrolein co-treated with methacrylaldehyde co-treated with alpha-pinene co-treated with Ozone] results in increased expression of and results in increased oxidation of NDUFS1 mRNA (PMID 32699268)
- [Air Pollutants results in increased abundance of [Acrolein co-treated with methacrylaldehyde co-treated with alpha-pinene co-treated with Ozone]] which results in increased expression of and results in increased oxidation of NDUFS1 mRNA (PMID 32699268)
- [Air Pollutants results in increased abundance of Ozone] which affects the expression of NDUFS1 mRNA (PMID 35430440)
- [Volatile Organic Compounds co-treated with Ozone] results in increased expression of and results in increased oxidation of NDUFS1 mRNA (PMID 32699268)
- [Air Pollutants results in increased abundance of Ozone] which affects the expression of NDUFS4 mRNA (PMID 35430440)
- [Air Pollutants results in increased abundance of Ozone] which affects the expression of NDUFS8 mRNA (PMID 35430440)
- [Acrolein co-treated with methacrylaldehyde co-treated with alpha-pinene co-treated with Ozone] results in increased expression of and results in increased oxidation of NEAT1 mRNA (PMID 32699268)
- [Acrolein co-treated with methacrylaldehyde co-treated with Ozone] results in increased expression of NEAT1 mRNA (PMID 32845096)
- [Air Pollutants results in increased abundance of [Acrolein co-treated with methacrylaldehyde co-treated with alpha-pinene co-treated with Ozone]] which results in increased expression of and results in increased oxidation of NEAT1 mRNA (PMID 32699268)
- [Volatile Organic Compounds co-treated with Ozone] results in increased expression of and results in increased oxidation of NEAT1 mRNA (PMID 32699268)
- [Acrolein co-treated with methacrylaldehyde co-treated with alpha-pinene co-treated with Ozone] results in decreased expression of NEDD1 mRNA (PMID 32699268)
- [Air Pollutants results in increased abundance of [Acrolein co-treated with methacrylaldehyde co-treated with alpha-pinene co-treated with Ozone]] which results in decreased expression of NEDD1 mRNA (PMID 32699268)
- [Volatile Organic Compounds co-treated with Ozone] results in decreased expression of NEDD1 mRNA (PMID 32699268)
- [Acrolein co-treated with methacrylaldehyde co-treated with alpha-pinene co-treated with Ozone] results in decreased expression of NEDD4 mRNA (PMID 32699268)
- [Air Pollutants results in increased abundance of [Acrolein co-treated with methacrylaldehyde co-treated with alpha-pinene co-treated with Ozone]] which results in decreased expression of NEDD4 mRNA (PMID 32699268)
- [Volatile Organic Compounds co-treated with Ozone] results in decreased expression of NEDD4 mRNA (PMID 32699268)
- [Acrolein co-treated with methacrylaldehyde co-treated with Ozone] results in increased expression of NEK3 mRNA (PMID 32845096)
- [Air Pollutants results in increased abundance of Ozone] which affects the expression of NEK4 mRNA (PMID 35430440)
- [Acrolein co-treated with methacrylaldehyde co-treated with alpha-pinene co-treated with Ozone] results in decreased expression of NEK6 mRNA (PMID 32699268)
- [Air Pollutants results in increased abundance of [Acrolein co-treated with methacrylaldehyde co-treated with alpha-pinene co-treated with Ozone]] which results in decreased expression of NEK6 mRNA (PMID 32699268)
- [Volatile Organic Compounds co-treated with Ozone] results in decreased expression of NEK6 mRNA (PMID 32699268)
- [Acrolein co-treated with methacrylaldehyde co-treated with alpha-pinene co-treated with Ozone] results in increased oxidation of NELFA mRNA (PMID 32699268)
- [Acrolein co-treated with methacrylaldehyde co-treated with Ozone] results in increased oxidation of NELFA mRNA (PMID 32845096)
- [Air Pollutants results in increased abundance of [Acrolein co-treated with methacrylaldehyde co-treated with alpha-pinene co-treated with Ozone]] which results in increased oxidation of NELFA mRNA (PMID 32699268)
- [Volatile Organic Compounds co-treated with Ozone] results in increased oxidation of NELFA mRNA (PMID 32699268)
- [Acrolein co-treated with methacrylaldehyde co-treated with alpha-pinene co-treated with Ozone] results in increased oxidation of NELFE mRNA (PMID 32699268)
- [Air Pollutants results in increased abundance of [Acrolein co-treated with methacrylaldehyde co-treated with alpha-pinene co-treated with Ozone]] which results in increased oxidation of NELFE mRNA (PMID 32699268)
- [Volatile Organic Compounds co-treated with Ozone] results in increased oxidation of NELFE mRNA (PMID 32699268)
- [Air Pollutants results in increased abundance of Ozone] which affects the expression of NEU1 mRNA (PMID 35430440)
- [Acrolein co-treated with methacrylaldehyde co-treated with alpha-pinene co-treated with Ozone] results in increased expression of and results in increased oxidation of NEURL4 mRNA (PMID 32699268)
- [Air Pollutants results in increased abundance of [Acrolein co-treated with methacrylaldehyde co-treated with alpha-pinene co-treated with Ozone]] which results in increased expression of and results in increased oxidation of NEURL4 mRNA (PMID 32699268)
- [Air Pollutants results in increased abundance of Ozone] which affects the expression of NEURL4 mRNA (PMID 35430440)
- [Volatile Organic Compounds co-treated with Ozone] results in increased expression of and results in increased oxidation of NEURL4 mRNA (PMID 32699268)
- [Acrolein co-treated with methacrylaldehyde co-treated with alpha-pinene co-treated with Ozone] results in decreased expression of NF2 mRNA (PMID 32699268)
- [Air Pollutants results in increased abundance of [Acrolein co-treated with methacrylaldehyde co-treated with alpha-pinene co-treated with Ozone]] which results in decreased expression of NF2 mRNA (PMID 32699268)
- [Volatile Organic Compounds co-treated with Ozone] results in decreased expression of NF2 mRNA (PMID 32699268)
- [Acrolein co-treated with methacrylaldehyde co-treated with alpha-pinene co-treated with Ozone] results in decreased expression of NFAT5 mRNA (PMID 32699268)
- [Air Pollutants results in increased abundance of [Acrolein co-treated with methacrylaldehyde co-treated with alpha-pinene co-treated with Ozone]] which results in decreased expression of NFAT5 mRNA (PMID 32699268)
- [Volatile Organic Compounds co-treated with Ozone] results in decreased expression of NFAT5 mRNA (PMID 32699268)
- [Acrolein co-treated with methacrylaldehyde co-treated with alpha-pinene co-treated with Ozone] results in decreased expression of NFATC3 mRNA (PMID 32699268)
